Reaction: D-allulose 6-phosphate = beta-D-fructose 6-phosphate
Mass and charge balanced.
Compounds:
- D-allulose 6-phosphate (MNXM1104516; chebi:61519), C6H11O9P, charge -2, SMILES O=C(CO)[C@H](O)[C@H](O)[C@H](O)COP(=O)([O-])[O-]
- beta-D-fructose 6-phosphate (MNXM1107898; chebi:57634), C6H11O9P, charge -2, SMILES O=P([O-])([O-])OC[C@H]1O[C@](O)(CO)[C@@H](O)[C@@H]1O

The same reaction in each source database:
- BiGG: D-Fructose 6-phosphate = Allulose 6-phosphate
- MetaCyc: D-psicose 6-phosphate => beta-D-fructofuranose 6-phosphate
- ModelSEED: Allulose 6-phosphate = D-fructose-6-phosphate
- ModelSEED: Allulose 6-phosphate = beta-D-Fructose 6-phosphate

Names: Allulose 6-phosphate epimerase; D-allulose-6-phosphate 3-epimerase; R09031
EC numbers: 5.1.3; 5.1.3.-
Source identifiers: BiGG ALLULPE, MetaCyc RXN0-304, ModelSEED rxn08118, ModelSEED rxn15899
MetaNetX MNXR151592
